NhaR regulon
Shewanella sp W3-18-1, RegPrecise 3

Biological process: Osmotic stress response
Effector: Potassium ion
Regulator family: LysR
Regulator locus tag: Sputw3181_3015
Regulog: NhaR - Shewanellaceae
Regulator type: Transcription factor
Regulation mode: activator
Size: 8 genes in 2 operons
Method: comparative genomics reconstruction; positions are relative to the first gene's start codon

Regulated operons:
Operon nhaA-SO1337-nhaR
  Site: CCTCGGAATAGCCGAGG at -96 (score 5.6)
  nhaA (Sputw3181_3017): Na+/H+ antiporter NhaA
  SO1337 (Sputw3181_3016): hypothetical protein
  nhaR (Sputw3181_3015): Transcriptional activator of sodium-proton antiporter, LysR family
Operon ccoH-ccoI-ccoS-SO2357-fnr
  Site: CCTCGAGAGTATCGAGG at -86 (score 5.5)
  ccoH (Sputw3181_2050): Cbb3-type cytochrome oxidase assembly protein
  ccoI (Sputw3181_2051): Cbb3-type cytochrome oxidase, copper translocating P-ATPase
  ccoS (Sputw3181_2052): Cbb3-type cytochrome oxidase assembly protein
  SO2357 (Sputw3181_2053): Integral membrane protein
  fnr (Sputw3181_2054): Fumarate and nitrate reduction regulatory protein, Crp family
